TyrR regulon
Shewanella pealeana ATCC 700345, RegPrecise 3

Biological process: Amino acid utilization
Effector: Tyrosine; Phenylalanine
Regulator family: TyrR
Regulator locus tag: Spea_1450
Regulog: TyrR - Shewanellaceae
Regulator type: Transcription factor
Regulation mode: activator
Size: 34 genes in 16 operons
Method: comparative genomics reconstruction; positions are relative to the first gene's start codon

Regulated operons:
Operon ldh
  Site: GTGGAAAGCAAAATTGCCAG at -157 (score 4.9)
  ldh (Spea_2543): Leucine dehydrogenase (EC 1.4.1.9)
Operon brnQ
  Site: GTGTAAAGTAATAATTACAC at -90 (score 5.2)
  brnQ (Spea_0804): Branched-chain amino acid transport system carrier protein
Operon aroA
  Site: CCGGAAATTTTTAGTTCCAC at -290 (score 4.2)
  aroA (Spea_2071): 5-Enolpyruvylshikimate-3-phosphate synthase (EC 2.5.1.19)
Operon hmgC-hmgB
  Site: GTGTATCTATAAGTTTACAC at -197 (score 4.8)
  hmgC (Spea_1451): Fumarylacetoacetase (EC 3.7.1.2)
  hmgB (Spea_1452): Maleylacetoacetate isomerase (EC 5.2.1.2)
Operon pepD
  Site: GTGGAAACTTTGGCTGACAA at -141 (score 4.5)
  pepD (Spea_3091): Aminoacyl-histidine dipeptidase (Peptidase D) (EC 3.4.13.3)
Operon liuR-liuA-liuB-liuC-liuD-liuE-liuF-liuG
  Site: GTGGCAAGCGCAATTGACAT at -111 (score 4.4)
  liuR (Spea_2796): Predicted transcriptional regulator LiuR of leucine degradation pathway, MerR family
  liuA (Spea_2797): Isovaleryl-CoA dehydrogenase (EC 1.3.99.10)
  liuB (Spea_2798): Methylcrotonyl-CoA carboxylase carboxyl transferase subunit (EC 6.4.1.4)
  liuC (Spea_2799): Methylglutaconyl-CoA hydratase (EC 4.2.1.18)
  liuD (Spea_2800): Methylcrotonyl-CoA carboxylase biotin-containing subunit (EC 6.4.1.4)
  liuE (Spea_2802): Hydroxymethylglutaryl-CoA lyase (EC 4.1.3.4)
  liuF (Spea_2803): Succinyl-CoA:3-ketoacid-coenzyme A transferase subunit A (EC 2.8.3.5)
  liuG (Spea_2804): Succinyl-CoA:3-ketoacid-coenzyme A transferase subunit B (EC 2.8.3.5)
Operon tyrR
  Site: CTGTAAACAAGTCTTGCCAC at -158 (score 4.6)
  tyrR (Spea_1450): Transcriptional regulator of aromatic amino acid biosynthesis
Operon SO1117
  Site: TTGTCAGCCAAAGTTTCCAC at -111 (score 4.5)
  SO1117 (Spea_3090): peptidase M17, leucyl aminopeptidase
Operon Sfri_3409-Sfri_3410
  Sites: AAGTAAAGCAAGCTTGACTT at -106 (score 3.9); AAGTCAAGCGTGCTTTACAT at -62 (score 4.2)
  Sfri_3409 (Spea_0139): hypothetical protein
  Sfri_3410 (Spea_0138): transcriptional regulator, XRE family protein
Operon mdeA
  Site: ACGTAACAATCACTTTACAA at -215 (score 4)
  mdeA (Spea_2664): Methionine gamma-lyase (EC 4.4.1.11)
Operon pep3
  Site: TGGGAAACCTTTTCTTACAC at -237 (score 3.8)
  pep3 (Spea_3177): peptidase, M13 family
Operon ivdA-ivdB-ivdC-ivdD-ivdE-ivdF-ivdG
  Site: GTGTAAATTCTATGTGACAA at -231 (score 4.5)
  ivdA (Spea_2783): 3-ketoacyl-CoA thiolase [isoleucine degradation] (EC 2.3.1.16)
  ivdB (Spea_2782): Methylmalonate-semialdehyde dehydrogenase (EC 1.2.1.27)
  ivdC (Spea_2781): Branched-chain acyl-CoA dehydrogenase (EC 1.3.99.12)
  ivdD (Spea_2780): Enoyl-CoA hydratase [valine degradation] (EC 4.2.1.17) / Enoyl-CoA hydratase [isoleucine degradation] (EC 4.2.1.17)
  ivdE (Spea_2779): 3-hydroxyisobutyryl-CoA hydrolase (EC 3.1.2.4)
  ivdF (Spea_2778): 3-hydroxyisobutyrate dehydrogenase (EC 1.1.1.31)
  ivdG (Spea_2777): 3-hydroxyacyl-CoA dehydrogenase [isoleucine degradation] (EC 1.1.1.35)
Operon phhA-phhB
  Sites: GTGTCAATTTCTATATACGC at -239 (score 4.3); GTGTAACATTAGCATTACAC at -173 (score 4.8)
  phhA (Spea_1448): Phenylalanine-4-hydroxylase (EC 1.14.16.1)
  phhB (Spea_1449): Pterin-4-alpha-carbinolamine dehydratase (EC 4.2.1.96)
Operon aceB
  Site: GTGGCAATAATTGTTAACGA at -415 (score 3.9)
  aceB (Spea_1290): Malate synthase (EC 2.3.3.9)
Operon bkdA1-bkdA2-bkdB
  Site: ATGTAAACCAATATATACAT at -161 (score 4.8)
  bkdA1 (Spea_2246): Branched-chain alpha-keto acid dehydrogenase, E1 component, alpha subunit (EC 1.2.4.4)
  bkdA2 (Spea_2245): Branched-chain alpha-keto acid dehydrogenase, E1 component, beta subunit (EC 1.2.4.4)
  bkdB (Spea_2244): Dihydrolipoamide acyltransferase component of branched-chain alpha-keto acid dehydrogenase complex (EC 2.3.1.168)
Operon tyrB
  Site: GTGGAACTAAAAATTTCCGG at -138 (score 4.2)
  tyrB (Spea_2070): Tyrosine aminotransferase (EC 2.6.1.42)
